Peptidoglycan recycling in Yersinia enterocolitica serotype O:8 / biotype 1B (strain NCTC 13174 / 8081)

Class: Cell wall biogenesis

Member: Anhydro-N-acetylmuramic acid kinase, gene anmK (YE2142), UniProt A1JNW9, EC 2.7.1.170
  1,6-anhydro-N-acetyl-beta-muramate + ATP + H2O = N-acetyl-D-muramate 6-phosphate + ADP + H(+) [RHEA:24952]
  Function: Catalyzes the specific phosphorylation of 1,6-anhydro-N-acetylmuramic acid (anhMurNAc) with the simultaneous cleavage of the 1,6-anhydro ring, generating MurNAc-6-P. Is required for the utilization of anhMurNAc either imported from the medium or derived from its own cell wall murein, and thus plays a role in cell wall recycling.
  Evidence for the pathway: by sequence model
Member: N-acetyl-D-glucosamine kinase, gene nagK (YE1713), UniProt A1JL75, EC 2.7.1.59
  N-acetyl-D-glucosamine + ATP = N-acetyl-D-glucosamine 6-phosphate + ADP + H(+) [RHEA:17417]
  Evidence for the pathway: by sequence model
Member: Beta-hexosaminidase, gene nagZ (YE1705), UniProt A1JME4, EC 3.2.1.52
  Hydrolysis of terminal non-reducing N-acetyl-D-hexosamine residues in N-acetyl-beta-D-hexosaminides.
  Location: Cytoplasm
  Evidence for the pathway: by sequence model
